L-homocysteine biosynthesis in Cereibacter sphaeroides (Rhodobacter sphaeroides)

Class: Amino-acid biosynthesis

Sub-pathway: L-homocysteine from S-adenosyl-L-homocysteine
Step 1 of 1: Adenosylhomocysteinase, gene ahcY, UniProt O50562, EC 3.13.2.1
  S-adenosyl-L-homocysteine + H2O = L-homocysteine + adenosine [RHEA:21708]
  Cofactors: NAD(+)
  Location: Cytoplasm
  Function: May play a key role in the regulation of the intracellular concentration of adenosylhomocysteine.
  Evidence for the pathway: by sequence model
